Collagen degradation (part 3 of 3)

Organism: Homo sapiens
Source: Reactome R-HSA-1442490; GO: collagen catabolic process (GO:0030574)

Parent pathway: Degradation of the extracellular matrix

Steps, following the curated links (steps without a link are placed after those that make their inputs), 34 in all:

34. Collagen type XIII ectodomain shedding
Equation: Collagen type XIII [plasma membrane] → 3 Collagen alpha-1(XIII) ectodomains [extracellular region] + Cleaved collagen type XIII [plasma membrane]
Type XIII is a non-fibril-forming type II transmembrane protein with a large amino terminal NC1 domain. This domain has a hydrophobic membrane-spanning segment that anchors the molecule to the plasma membrane and a large extracellular, mostly collagenous carboxyterminal domain (Hägg et al. 1998). Recombinant type XIII collagen can form homotrimers with triple-helical collagenous domains (Snellman et al. 2000a). It is detected at low levels in all connective tissue-producing cells; in cultured cells it is localized in focal adhesions (Hägg et al. 2001). The extracellular region has an adhesion-related function (Hägg et al. 2001) that is involved in formation of the neuromuscular junction (Latvanlehto et al. 2010). The purified protein has been shown to interact with Integrin alpha1beta1 (Nykvist et al. 2000). An N-terminal ectodomain portion of type XIII collagen is cleaved in culture medium by a furin-like protease (Snellman et al. 2000b, Väisänen et al. 2004). This ectodomain interacts with fibronectin, nidogen-2 and perlecan (Tu et al. 2002, Väisänen et al. 2006).
Where:
  Collagen type XIII = complex of 3 Collagen alpha-1(XIII) chains
  Collagen alpha-1(XIII) chains = any of 3x4Hyp-3Hyp-GalHyl-COL13A1, 3x4Hyp-3Hyp-5Hyl-COL13A1, 3x4Hyp-3Hyp-GlcGalHyl-COL13A1, 3x4Hyp-3Hyp-COL13A1, 3x4Hyp-GalHyl-COL13A1, 3x4Hyp-5Hyl-COL13A1, 3x4Hyp-GlcGalHyl-COL13A1, 3x4Hyp-COL13A1, GalHyl-COL13A1, 5Hyl-COL13A1, COL13A1, GlcGalHyl-COL13A1
  3x4Hyp-3Hyp-GalHyl-COL13A1: with 3 x (2S,4R)-4-hydroxyproline, (2S,3S)-3-hydroxyproline, O5-galactosyl-L-hydroxylysine
  3x4Hyp-3Hyp-5Hyl-COL13A1: with 3 x (2S,4R)-4-hydroxyproline, (2S,3S)-3-hydroxyproline, (2S,5R)-5-hydroxylysine
  3x4Hyp-3Hyp-GlcGalHyl-COL13A1: with 3 x (2S,4R)-4-hydroxyproline, (2S,3S)-3-hydroxyproline, O5-glucosylgalactosyl-L-hydroxylysine
  3x4Hyp-3Hyp-COL13A1: with 3 x (2S,4R)-4-hydroxyproline, (2S,3S)-3-hydroxyproline
  3x4Hyp-GalHyl-COL13A1: with 3 x (2S,4R)-4-hydroxyproline, O5-galactosyl-L-hydroxylysine
  3x4Hyp-5Hyl-COL13A1: with 3 x (2S,4R)-4-hydroxyproline, (2S,5R)-5-hydroxylysine
  3x4Hyp-GlcGalHyl-COL13A1: with 3 x (2S,4R)-4-hydroxyproline, O5-glucosylgalactosyl-L-hydroxylysine
  3x4Hyp-COL13A1: with 3 x (2S,4R)-4-hydroxyproline
  GalHyl-COL13A1: with O5-galactosyl-L-hydroxylysine
  5Hyl-COL13A1: with (2S,5R)-5-hydroxylysine
  GlcGalHyl-COL13A1: with O5-glucosylgalactosyl-L-hydroxylysine
  Collagen alpha-1(XIII) ectodomains = any of 3x4Hyp-3Hyp-GalHyl-COL13A1(?-717), 3x4Hyp-3Hyp-5Hyl-COL13A1(?-717), 3x4Hyp-3Hyp-GlcGalHyl-COL13A1(?-717), 3x4Hyp-3Hyp-COL13A1(?-717), 3x4Hyp-GalHyl-COL13A1(?-717), 3x4Hyp-5Hyl-COL13A1(?-717), 3x4Hyp-GlcGalHyl-COL13A1(?-717), 3x4Hyp-COL13A1(?-717), GalHyl-COL13A1(?-717), 5Hyl-COL13A1(?-717), COL13A1(?-717), GlcGalHyl-COL13A1(?-717)
  3x4Hyp-3Hyp-GalHyl-COL13A1(?-717): with 3 x (2S,4R)-4-hydroxyproline, (2S,3S)-3-hydroxyproline, O5-galactosyl-L-hydroxylysine
  3x4Hyp-3Hyp-5Hyl-COL13A1(?-717): with 3 x (2S,4R)-4-hydroxyproline, (2S,3S)-3-hydroxyproline, (2S,5R)-5-hydroxylysine
  3x4Hyp-3Hyp-GlcGalHyl-COL13A1(?-717): with 3 x (2S,4R)-4-hydroxyproline, (2S,3S)-3-hydroxyproline, O5-glucosylgalactosyl-L-hydroxylysine
  3x4Hyp-3Hyp-COL13A1(?-717): with 3 x (2S,4R)-4-hydroxyproline, (2S,3S)-3-hydroxyproline
  3x4Hyp-GalHyl-COL13A1(?-717): with 3 x (2S,4R)-4-hydroxyproline, O5-galactosyl-L-hydroxylysine
  3x4Hyp-5Hyl-COL13A1(?-717): with 3 x (2S,4R)-4-hydroxyproline, (2S,5R)-5-hydroxylysine
  3x4Hyp-GlcGalHyl-COL13A1(?-717): with 3 x (2S,4R)-4-hydroxyproline, O5-glucosylgalactosyl-L-hydroxylysine
  3x4Hyp-COL13A1(?-717): with 3 x (2S,4R)-4-hydroxyproline
  GalHyl-COL13A1(?-717): with O5-galactosyl-L-hydroxylysine
  5Hyl-COL13A1(?-717): with (2S,5R)-5-hydroxylysine
  GlcGalHyl-COL13A1(?-717): with O5-glucosylgalactosyl-L-hydroxylysine
  Cleaved collagen type XIII = complex of 3 Collagen alpha-1(XIII) chain N-term transmembrane regions
  Collagen alpha-1(XIII) chain N-term transmembrane regions = any of 3x4Hyp-3Hyp-GalHyl-COL13A1(1-?), 3x4Hyp-3Hyp-5Hyl-COL13A1(1-?), 3x4Hyp-3Hyp-GlcGalHyl-COL13A1(1-?), 3x4Hyp-3Hyp-COL13A1(1-?), 3x4Hyp-GalHyl-COL13A1(1-?), 3x4Hyp-5Hyl-COL13A1(1-?), 3x4Hyp-GlcGalHyl-COL13A1(1-?), 3x4Hyp-COL13A1(1-?), GalHyl-COL13A1(1-?), 5Hyl-COL13A1(1-?), COL13A1(1-?), GlcGalHyl-COL13A1(1-?)
  3x4Hyp-3Hyp-GalHyl-COL13A1(1-?): with 3 x (2S,4R)-4-hydroxyproline, (2S,3S)-3-hydroxyproline, O5-galactosyl-L-hydroxylysine
  3x4Hyp-3Hyp-5Hyl-COL13A1(1-?): with 3 x (2S,4R)-4-hydroxyproline, (2S,3S)-3-hydroxyproline, (2S,5R)-5-hydroxylysine
  3x4Hyp-3Hyp-GlcGalHyl-COL13A1(1-?): with 3 x (2S,4R)-4-hydroxyproline, (2S,3S)-3-hydroxyproline, O5-glucosylgalactosyl-L-hydroxylysine
  3x4Hyp-3Hyp-COL13A1(1-?): with 3 x (2S,4R)-4-hydroxyproline, (2S,3S)-3-hydroxyproline
  3x4Hyp-GalHyl-COL13A1(1-?): with 3 x (2S,4R)-4-hydroxyproline, O5-galactosyl-L-hydroxylysine
  3x4Hyp-5Hyl-COL13A1(1-?): with 3 x (2S,4R)-4-hydroxyproline, (2S,5R)-5-hydroxylysine
  3x4Hyp-GlcGalHyl-COL13A1(1-?): with 3 x (2S,4R)-4-hydroxyproline, O5-glucosylgalactosyl-L-hydroxylysine
  3x4Hyp-COL13A1(1-?): with 3 x (2S,4R)-4-hydroxyproline
  GalHyl-COL13A1(1-?): with O5-galactosyl-L-hydroxylysine
  5Hyl-COL13A1(1-?): with (2S,5R)-5-hydroxylysine
  GlcGalHyl-COL13A1(1-?): with O5-glucosylgalactosyl-L-hydroxylysine
Evidence (PubMed): 11956183, 11013208, 11223332, 9624150, 10722741, 20844119, 16091016, 10713152, 15005656

Genes (40): ADAM10, ADAM17, ADAM9, COL12A1, COL13A1, COL14A1, COL15A1, COL16A1, COL17A1, COL18A1, COL19A1, COL23A1, COL25A1, COL26A1, COL9A1, COL9A2, COL9A3, CTSB, CTSD, CTSK, CTSL, ELANE, FURIN, MMP1, MMP10, MMP11, MMP12, MMP13, MMP14, MMP15, MMP19, MMP2, MMP20, MMP3, MMP7, MMP8, MMP9, PHYKPL, PRSS2, TMPRSS6